Relations between molecules in a Homo sapiens pathway from PathBank.
These relations were computed from reaction records, so a cited paper may support only one of the underlying steps.

histamine affects HRH1 [PMID 2419744, 11238657, 12147327, 16354729, 18360087, 23333628].
1-phosphatidyl-1D-myo-inositol 4,5-bisphosphate is consumed under control of PLCB1 [PMID 11672421, 11752597, 15219998, 15343367, 17376402].
1-phosphatidyl-1D-myo-inositol 4,5-bisphosphate is used to produce 1D-myo-inositol 1,4,5-trisphosphate [PMID 7486687, 10579907, 11399424, 11672421, 11752597, 13678960 and 5 more]; 1,2-diacyl-sn-glycerol.
PLCB1 controls production of 1D-myo-inositol 1,4,5-trisphosphate [PMID 1319997, 1328213, 1708307, 2558572, 3144974, 7683662 and 35 more]; 1,2-diacyl-sn-glycerol [PMID 1333955, 1374290, 1376928, 1599430, 1644792, 1705565 and 20 more].
ITPR1 controls transport of the chemical calcium(2+) [PMID 1693919, 11413485, 12471263, 15545263, 16920709, 17429043 and 5 more].
Found in complexes with one another: GNAQ, GNB1, GNG2, HRH1 [PMID 7972043, 9238069, 10518015, 15004227, 15782186, 16099817 and 3 more].
GNAQ interacts with PLCB1 [PMID 11753430, 12193606, 16754659].
NFKB1 interacts with PRKCB.

Genes (8): GNAQ, GNB1, GNG2, HRH1, ITPR1, NFKB1, PLCB1, PRKCB
Small molecules (5): 1,2-diacyl-sn-glycerol; 1-phosphatidyl-1D-myo-inositol 4,5-bisphosphate; 1D-myo-inositol 1,4,5-trisphosphate; calcium(2+); histamine

Pathway: Chloropyramine H1-Antihistamine Action